Drug: Olendalizumab (USAN)
KEGG drug D11331
Also called: Lendalizumab

[Properties]
  Formula: C6538H10060N1716O2132S56
  Exact mass: 148515.5887
  Mol weight: 148607.691
  Type: Peptide
  Sequence: (Heavy chain) QVQLVQSGAE VKKPGASVKV SCKASGYTFT DYSMDWVRQA PGQGLEWMGA IHLNTGYTNY NQKFKGRVTM TRDTSTSTVY MELSSLRSED TAVYYCARGF YDGYSPMDYW GQGTTVTVSS ASTKGPSVFP LAPCSRSTSE STAALGCLVK DYFPEPVTVS WNSGALTSGV HTFPAVLQSS GLYSLSSVVT VPSSNFGTQT YTCNVDHKPS NTKVDKTVER KCCVECPPCP APPVAGPSVF LFPPKPKDTL MISRTPEVTC VVVDVSQEDP EVQFNWYVDG VEVHNAKTKP REEQFNSTYR VVSVLTVLHQ DWLNGKEYKC KVSNKGLPSS IEKTISKAKG QPREPQVYTL PPSQEEMTKN QVSLTCLVKG FYPSDIAVEW ESNGQPENNY KTTPPVLDSD GSFFLYSRLT VDKSRWQEGN VFSCSVMHEA LHNHYTQKSL SLSLGK (Light chain) DIQMTQSPSS LSASVGDRVT ITCRASESVD SYGNSFMHWY QQKPGKAPKL LIYRASNLES GVPSRFSGSG SGTDFTLTIS SLQPEDFATY YCQQSNEDPY TFGGGTKVEI KRTVAAPSVF IFPPSDEQLK SGTASVVCLL NNFYPREAKV QWKVDNALQS GNSQESVTEQ DSKDSTYSLS STLTLSKADY EKHKVYACEV THQGLSSPVT KSFNRGEC (Disulfide bridge: H22-H96, H134-L218, H147-H203, H222-H'222, H223-H'223, H226-H'226, H229-H'229, H260-H320, H366-H424, H'22-H'96, H'134-L'218, H'147-H'203, H'260-H'320, H'366-H'424, L23-L92, L138-L198, L'23-L'92, L'138-L'198)

[Efficacy]
  Anti-inflammatory, Anti-complement C5a antibody

[Targets]
  C5 (C5a)

[Pathways of the targets]
  Complement and coagulation cascades (hsa04610)

[Classification]
  Target-based classification of drugs > Not elsewhere classified > Organismal systems > Complement and coagulation > C5 (C5a)

[Comment]
  Monoclonal antibody
  Treatment of inflammatory conditions including systemic lupus erythematosus (SLE) and/or lupus nephritis (LN), acute graft versus host disease involving the gastrointestinal tract, and antiphospholipid syndrome

[Cross-references]
  CAS: 1337966-73-0
  PubChem: 384585309
